Krt25 (MGI:MGI:1918060)
Organism: Mus musculus
Type: Gene Ontology causal activity model

Annotated activities:
- Krt25 acts causally upstream of or within hair follicle morphogenesis [PMID 17920809]
- Krt25 acts causally upstream of or within intermediate filament organization (occurs in hair follicle) [PMID 17920809]
- Krt25 has protein binding; input Krt7 [PMID 11591653]